Relations of Homo sapiens PRKAB2 in Comparative Toxicogenomics Database, through Pathway Commons
Pathway Commons computed the links between genes from records about chemicals. Many just mean that two genes share a chemical or a treatment in the cited papers.

PRKAB2 is affected by 17beta-hydroxy-5alpha-androstan-3-one [PMID 29581250]; 2,2',4,4'-Tetrabromodiphenyl ether [PMID 19095052]; 2,3,7,8-tetrachlorodibenzodioxine [PMID 19770486, 20106945, 21632981]; 3-methylcholanthrene [PMID 20348232]; Copper [PMID 20971185]; FR900359 [PMID 37730182]; Zinc deficiency [PMID 22171008]; adefovir pivoxil [PMID 25596134]; aflatoxin B1 [PMID 27153756]; benzo[a]pyrene [PMID 19770486, 27901495, 32234424]; benzo[a]pyrene diol epoxide I [PMID 26238291]; cadmium dichloride [PMID 25596134]; caffeine [PMID 35688186]; carbamazepine [PMID 25979313]; chloroacetaldehyde [PMID 25596134]; cidofovir anhydrous [PMID 25596134]; cisplatin [PMID 25596134]; clodronic acid [PMID 25596134]; coumarin [PMID 35688186]; cyclosporin A [PMID 25562108, 25596134]; dioxygen [PMID 25596134]; ethyl methanesulfonate [PMID 23649840]; folic acid [PMID 21867686]; formaldehyde [PMID 23649840]; hydrogen peroxide [PMID 20044591].
PRKAB2 is affected by ibuprofen [PMID 25596134]; ifosfamide [PMID 25596134]; lead(0) [PMID 28903495]; leflunomide [PMID 28988120]; menadione [PMID 20044591]; methotrexate [PMID 24449571]; methyl methanesulfonate [PMID 23649840]; methylmercury chloride [PMID 28001369]; nickel atom [PMID 25583101]; nickel sulfate [PMID 22714537]; paracetamol [PMID 21420995]; phenethyl isothiocyanate [PMID 26678675]; quercetin [PMID 21632981]; sodium arsenite [PMID 28595984, 29301061, 34032870]; sunitinib [PMID 31533062]; testosterone enanthate [PMID 17440010]; thimerosal [PMID 27188386]; valproic acid [PMID 23179753, 25979313]; zoledronic acid [PMID 25596134].
PRKAB2 is in a complex with AHR.